Pathway figure: model of CFHR1-3 participation in Andes orthohantavirus (ANDV) infection response
Paper: Deletions in Genes Participating in Innate Immune Response Modify the Clinical Course of Andes Orthohantavirus Infection. Grazielle Esteves Ribeiro, et al. Viruses. 2019 Aug;11(8):680. PMC6723883, F4
Automatic matches of the figure's words to Homo sapiens gene names (unchecked): SIRPB1, CFHR3, CFHR1, C5

Caption: (A) model of CFHR1-3 participation in Andes orthohantavirus (ANDV) infection response. In white is the patient’s complement pathway response to ANDV infection. In grey is the proposed effect caused by the CFHR genes’ deletion. (B) model of SIRPB1 in ANDV infection response. In white is the neutrophil response to ANDV infection. In grey is the proposed effect caused by SIRPB1 deletion.
